Acetolactate synthase small subunit, mitochondrial (ILV6, YCL009C, UniProt P25605); also called Acetohydroxy-acid synthase small subunit, AHAS, ALS

Organism: Saccharomyces cerevisiae S288C
Location: Mitochondrion
General function: Amino acid transport and metabolism
Specific function: Stimulates activity of the acetolactate synthase catalytic subunit ILV2 seven- to tenfold and confers sensitivity to inhibition by valine and activation by ATP

Gene Ontology:
Function: amino acid binding; transferase activity, transferring aldehyde or ketonic groups; acetolactate synthase activity; binding; catalytic activity; transferase activity; carboxylic acid binding
Process: branched chain family amino acid biosynthetic process; metabolic process; cellular metabolic process; cellular amino acid and derivative metabolic process; cellular amino acid metabolic process; cellular amino acid biosynthetic process

References:
PMID 1574125, PMID 1304897, PMID 7483834, PMID 8972574, PMID 10213630, PMID 14562106, PMID 18407956